Estrone Metabolism (SMP0030880, PW031778)

Organism: Homo sapiens
Category: Metabolite Pathway / Metabolic

Reactions:
1. Phosphoadenosine phosphosulfate + Estrone => Adenosine 3',5'-diphosphate + Estrone sulfate; enzyme: Estrogen sulfotransferase (SULT1E1); EC 2.8.2.4; in Cytosol
2. Oxygen + NADPH + Estrone + Hydrogen Ion => Water + 16a-Hydroxyestrone + NADP; enzyme: Cytochrome P450 3A5 (CYP3A5); in Endoplasmic Reticulum Membrane
3. Hydrogen Ion + NADH + 16a-Hydroxyestrone <=> Estriol + NAD; enzyme: Estradiol 17-beta-dehydrogenase 1 (HSD17B1); in Cytosol
4. Hydrogen Ion + Estrone + NADPH <=> NADP + Estradiol; enzyme: Estradiol 17-beta-dehydrogenase 1 (HSD17B1); EC 1.1.1.62; in Cytosol
5. Oxygen + Estradiol + NADPH + Hydrogen Ion => Water + Estriol + NADP; enzyme: Cytochrome P450 3A5 (CYP3A5); in Endoplasmic Reticulum Membrane
6. Uridine diphosphate glucuronic acid + Estrone => Estrone glucuronide + Uridine 5'-diphosphate; enzyme: UDP-glucuronosyltransferase 1-1 (SDF2L1, PDIA6, HSP90B1, PDIA4, DNAJB11, UGT1A1, HSPA5, HYOU1, PDIA2, PPIB, ERP29); EC 2.4.1.17; in Endoplasmic Reticulum Membrane
7. NADH + Oxygen + Estrone + Hydrogen Ion => Water + NAD + 2-Hydroxyestrone; enzyme: Cytochrome P450 1A1 (CYP1A1); in Endoplasmic Reticulum Membrane
8. 2-Hydroxyestrone + S-Adenosylmethionine => S-Adenosylhomocysteine + 2-Methoxyestrone; enzyme: Catechol O-methyltransferase (COMT); in Cytosol
9. Uridine diphosphate glucuronic acid + 2-Methoxyestrone => Uridine 5'-diphosphate + 2-Methoxyestrone 3-glucuronide; enzyme: UDP-glucuronosyltransferase 1-1 (SDF2L1, PDIA6, HSP90B1, PDIA4, DNAJB11, UGT1A1, HSPA5, HYOU1, PDIA2, PPIB, ERP29); EC 2.4.1.17; in Endoplasmic Reticulum Membrane

Proteins:
Catechol O-methyltransferase (COMT, P21964); Cytochrome P450 3A5 (CYP3A5, P20815); Cytochrome P450 1A1 (CYP1A1, P04798); UDP-glucuronosyltransferase 1-1 (UGT1A1, P22309); DnaJ homolog subfamily B member 11 (DNAJB11, Q9UBS4); HSP90B1 protein (HSP90B1, Q96GW1); Stromal cell-derived factor 2-like protein 1 (SDF2L1, Q9HCN8); Endoplasmic reticulum resident protein 29 (ERP29, P30040); Protein disulfide-isomerase A4 (PDIA4, P13667); Protein disulfide-isomerase A6 (PDIA6, Q15084); Peptidyl-prolyl cis-trans isomerase B (PPIB, P23284); HYOU1 protein (HYOU1, Q6IN67); Protein disulfide-isomerase A2 (PDIA2, Q13087); 78 kDa glucose-regulated protein (HSPA5, P11021); Estradiol 17-beta-dehydrogenase 1 (HSD17B1, P14061); Estrogen sulfotransferase (SULT1E1, P49888)

Metabolites:
16a-Hydroxyestrone; 2-Hydroxyestrone; 2-Methoxyestrone; 2-Methoxyestrone 3-glucuronide; Adenosine 3',5'-diphosphate; Estradiol; Estriol; Estrone; Estrone glucuronide; Estrone sulfate; Hydrogen Ion; NAD; NADH; NADP; NADPH; Oxygen; Phosphoadenosine phosphosulfate; S-Adenosylhomocysteine; S-Adenosylmethionine; Uridine 5'-diphosphate; Uridine diphosphate glucuronic acid; Water

Description:
Estrone (also known as oestrone) is a weak endogenous estrogen, a steroid and minor female sex hormone. Estrone is synthesized from cholesterol and secreted from gonads. Endoplasmic reticulum (ER) is the place that estrone undergoes primary metabolism. Estrone sulfate and estrone glucuronide are the conjugated product of estrone; and CYP450 can hydroxylate estrone into catechol estrogens. The enzyme catechol O-methyltransferase catalyzes the conversion of 2-hydroxyestrone into 2-methoxyestrone which is used to synthesize 2-methoxyestrone 3-glucuronide via the membrane-associated massive multimer UDP-glucuronosyltransferase 1-1. Estrone can also be reversibly converted into estradiol by estradiol 17-beta-dehydrogenase 1. This same enzyme can reversibly convert 16a-hydroxyestrone (synthesized from estrone via cytochrome P450 3A5) into estriol. Estriol is alternatively synthesized from estradiol via cytochrome P450 3A5.

References:
PMID 11884392, PMID 8185618, PMID 8530066, PMID 7779757, PMID 2989797, PMID 3838385, PMID 3019683, PMID 1707278, PMID 1847521, PMID 8055944, PMID 29706351, PMID 11147971, PMID 10827079, PMID 15489334